Automatic matches of the figure's words to Homo sapiens gene names (unchecked): CHD1L, HIRA, EYA1, MDC1, H4C6, CILP, AKR7A3, COL9A2, POM121, TGFBR3, TGFBR1, TGFBR2, ENG, FKBP1A, BAMBI, IFNG, STAT1, TGFB1, BMP4, SMAD1, TNF, NFKB1, RPL7A, EMG1, ABT1, ITGB6, LTBP1, THBS1, INHBA, FST, NOG, NRBP2, INHBC, PUF60, INHBE, SPP1, LEFTY1, LEFTY2, MIR302A, SMAD2, SMAD3, SMAD9, SMAD7, EGF, MAPK3, RUNX2, RUNX3, WNT1, CTNNB1, LEF1, SMAD4, LIF, JAK1, STAT3, MAPK9, JUN, TFE3, FOXH1, ZNF423, EP300, HRAS, CREBBP, FOS, SERPINE1, SKIL, SKI

Caption: PPI network and TGF-β signaling pathway analysis of the miR-7151-5p mimic vs. NC group. To further elucidate the molecular mechanisms by which miR-7151-5p regulates trophoblast function, we analyzed the PPI networks and enriched signaling pathways based on the DEGs identified from transcriptome sequencing. (A) PPI network analysis of the mimic_NC group. (B) TGF-β receptor signaling pathway analysis
Paper: Investigation of the Impact of miRNA-7151 and a Mutation in Its Target Gene lncRNA KCNQ1OT1 on the Pathogenesis of Preeclampsia. Wuqian Wang, et al. Biomedicines. 2025 Aug;13(8). PMC12383416, F6
Pathway figure: PPI network and TGFB signaling pathway analysis of the miR-7151-5p mimic vs
